WNT16
Type: protein
Organism: Homo sapiens
Identifier: Q9UBV4
Protein name: Protein Wnt-16

Curated causal relations that act on it:
1. SOSTDC1 (Sclerostin domain-containing protein 1) down-regulates the activity of WNT16 (indirect).
  Evidence (PMID 22829579; Mus musculus): Our laboratory identified an almost twofold upregulation of sclerostin domain-containing 1 (Sostdc1; also referred to as WISE, USAG-1, ectodin), a dual Bmp/Wnt inhibitor, in postnatal day (P)1 pancreata from transgenic mice misexpressing hepatocyte nuclear factor (Hnf)6 in islet endocrine cells.
2. hsa-miR-374b-5p (microRNA) represses the expression of WNT16 by post transcriptional regulation.
  Evidence (PMID 26100275; Homo sapiens, SUP-T1 cell): These data suggest that miR-374b may negatively regulate the expression of Wnt16 and AKT1 by directly targeting the 3'-UTR of their mRNA.